AP4S1 (Homo sapiens): relations recorded in Comparative Toxicogenomics Database
Pathway Commons computed the links between genes from records about chemicals. Many just mean that two genes share a chemical or a treatment in the cited papers.

AP4S1 has its expression controlled by NOG [PMID 27188386].
AP4S1 is affected by 4,4'-sulfonyldiphenol [PMID 31601247]; 5-fluorouracil [PMID 16510598]; N-Nitrosopyrrolidine [PMID 32234424]; Resveratrol [PMID 23557933]; aflatoxin B1 [PMID 27153756]; all-trans-retinoic acid [PMID 21934132, 23724009]; benzo[a]pyrene [PMID 20064835, 30157460]; bisphenol A [PMID 31601247]; dorsomorphin [PMID 27188386]; fulvestrant [PMID 31601247]; ivermectin [PMID 32959892]; methylmercury chloride [PMID 28001369]; silicon dioxide [PMID 25895662]; sodium dodecyl sulfate [PMID 31734321]; testosterone enanthate [PMID 17440010]; trichostatin A [PMID 26272509, 27188386]; valproic acid [PMID 24935251, 25979313, 28001369]; vorinostat [PMID 27188386].